Organism: Homo sapiens

Regulation collected from pathway and interaction resources:
- HNF4A (Hepatocyte nuclear factor 4-alpha) induces transcription of [this gene product] [TransmiR; PMID 23775631]

Target: hsa-miR-379-5p
Identifier: MIMAT0000733